Regulon: CzrA regulon
Organism: Staphylococcus epidermidis ATCC 12228
Source: RegPrecise 3
Regulator type: Transcription factor
Regulation mode: repressor
Size: 2 genes in 1 operons
Method: comparative genomics reconstruction; positions are relative to the first gene's start codon
Biological process: Zinc resistance
Effector: Zinc ion, (Zn2+)
Regulator family: ArsR
Regulator locus tag: SE1746
Regulog: CzrA - Staphylococcaceae

Regulated operons:
Operon czrA-czrB
  Site: AATATATGAACAAATATTCATATGTT at -21 (score 7.7)
  czrA (SE1746): zinc resistance repressor
  czrB (SE1747): zinc resistance efflux pump
